Curated chemical-gene interactions, Comparative Toxicogenomics Database
Organism: Homo sapiens

Interactions in context:
- the compound inhibits the reaction [cyanopindolol binds to ADRB1 protein] (PMID 14730417)
- the compound binds to and results in decreased activity of ADRB2 protein (PMID 14730417)
- [the compound binds to and results in decreased activity of ADRB2 protein] which results in decreased abundance of Cyclic AMP (PMID 14730417)
- the compound inhibits the reaction [cyanopindolol binds to ADRB2 protein] (PMID 14730417)
- the compound binds to and results in increased activity of ADRB3 protein (PMID 14730417, 1682311)
- [the compound binds to and results in increased activity of ADRB3 protein] which results in increased abundance of Cyclic AMP (PMID 14730417)
- the compound inhibits the reaction [cyanopindolol binds to ADRB3 protein] (PMID 14730417)

Effects on cell and tissue processes:
- the compound results in increased lipid catabolic process, in Adipocytes, White (PMID 10344530)

Compound: BRL 37344 (MeSH C057368)
